Cdkl5 (MGI:MGI:1278336)
Organism: Mus musculus
Type: Gene Ontology causal activity model

Annotated activities:
- Cdkl5 has kinase activity [PMID 15917271]